[heparan sulfate]-glucosamine 3-sulfotransferase 3
KEGG ortholog K07809
Symbol: HS3ST3
EC: 2.8.2.30

## Reactions catalysed
* 3'-Phosphoadenylyl sulfate + Heparan sulfate containing L-iduronate 2-sulfate <=> Adenosine 3',5'-bisphosphate + 3-O-Sulfated heparan sulfate containing L-iduronate 2-sulfate (R13048)

## Pathways
* Glycosaminoglycan biosynthesis - heparan sulfate / heparin (map00534)

## Functional classification
* KEGG Orthology (KO) > Brite Hierarchies > Protein families: metabolism > Glycosyltransferases
* Enzymes > 2. Transferases > 2.8  Transferring sulfur-containing groups > 2.8.2  Sulfotransferases > 2.8.2.30  [heparan sulfate]-glucosamine 3-sulfotransferase 3
* Glycosyltransferases > Unclassified > Sulfotransferases

## Genes in model organisms
* Homo sapiens (human): HS3ST3B1, HS3ST3A1
* Mus musculus (house mouse): Hs3st3a1, Hs3st3b1
* Drosophila melanogaster (fruit fly): Hs3st-B
* Caenorhabditis elegans (nematode): hst-3.2
* Rattus norvegicus (rat): Hs3st3b1, Hs3st3a1
* Danio rerio (zebrafish): hs3st3l, si:ch211-216b21.2, hs3st3b1b, hs3st3b1a

## Cross-references
* GO: 0033872

## References
* Liu J et al. Heparan sulfate D-glucosaminyl 3-O-sulfotransferase-3A sulfates N-unsubstituted glucosamine residues. J Biol Chem 274:38155-62 (1999) doi:10.1074/jbc.274.53.38155
